A human disease entry

Genes:
* POR (cytochrome p450 oxidoreductase)

The disease described above: Disordered steroidogenesis due to cytochrome P450 oxidoreductase
KEGG disease H02315
Category: Endocrine and metabolic disease

Cytochrome P450 oxidoreductase (POR) deficiency is an autosomal recessive disorder with a broad phenotypic spectrum including skeletal malformations resembling the Antley-Bixler syndrome phenotype and abnormalities in adrenal steroid biosynthesis resulting in congenital adrenal hyperplasia.

Parent group:
* Congenital adrenal hyperplasia
* 46,XY disorder of sex development due to testosterone secretion defect
* Male hypogonadism

Classification:
* Human diseases in ICD-11 classification > 05 Endocrine, nutritional or metabolic diseases > Endocrine diseases > Disorders of the adrenal glands or adrenal hormone system > 5A71  Adrenogenital disorders

Cross-references:
* ICD-11: 5A71.01
* MeSH: D054882
* OMIM: 613571

References:
* Fluck CE et al. Mutant P450 oxidoreductase causes disordered steroidogenesis with and without Antley-Bixler syndrome. Nat Genet 36:228-30 (2004) doi:10.1038/ng1300
* Hershkovitz E et al. Homozygous mutation G539R in the gene for P450 oxidoreductase in a family previously diagnosed as having 17,20-lyase deficiency. J Clin Endocrinol Metab 93:3584-8 (2008) doi:10.1210/jc.2008-0051
* Idkowiak J et al. Cytochrome P450 Oxidoreductase Deficiency GeneReviews (1993)
